Pathway figure: Summary of the insulin/IGF signaling pathway, using the terminology for mammalian systems
Paper: An Overview of Stress Response and Hypometabolic Strategies in Caenorhabditis elegans: Conserved and Contrasting Signals with the Mammalian System. Benjamin Lant, et al. Int J Biol Sci. 2010;6(1):9-50. PMC2808051, F1
Possible Caenorhabditis elegans genes, matched automatically to the figure's text: gsk-3, pdk-1, eif-2beta
Possible Homo sapiens genes, matched automatically to the figure's text: PDK1, ATM, PTEN, OGT, MTOR, BAX

Caption: Summary of the insulin/IGF signaling pathway, using the terminology for mammalian systems. Binding of the ligand to the insulin like growth factor-I Receptor initiates the signaling cascade, which is propagated by PI3K. Akt acts as the signaling hub for the majority of the downstream effects such as cell cycle control, glycogen synthesis and apoptotic suppression. The phosphorylation state of Akt is critically regulated by protein phosphatases (PTEN/PP2) and protein kinases (PDK-1).
